Anaplastic lymphoma kinase (ALK) signaling: Pathway figure that depicts normal activation of ALK through ligand binding
ALK: a tyrosine kinase target for cancer therapy. Vijaykumar R. Holla, et al. Cold Spring Harb Mol Case Stud. 2017 Jan;3(1):a001115. PMC5171696, F1

Anaplastic lymphoma kinase (ALK) signaling: Pathway figure that depicts normal activation of ALK through ligand binding. Receptor phosphorylation stimulates downstream signaling through the PI3K/AKT, MAPK/ERK, and STAT3 pathways. These signaling cascades can contribute to increased cancer cell growth, survival, and metastasis.

Candidate Homo sapiens genes, from OCR of the figure and alias matching: PTN, ALK, JUN, MTOR
